Pathway: lipid IV(A) biosynthesis
Organism: Escherichia fergusonii (strain ATCC 35469 / DSM 13698 / CCUG 18766 / IAM 14443 / JCM 21226 / LMG 7866 / NBRC 102419 / NCTC 12128 / CDC 0568-73)

Class: Glycolipid biosynthesis

Sub-pathway: lipid IV(A) from (3R)-3-hydroxytetradecanoyl-[acyl-carrier-protein] and UDP-N-acetyl-alpha-D-glucosamine
Step 1 of 6: Acyl-[acyl-carrier-protein]--UDP-N-acetylglucosamine O-acyltransferase, gene lpxA (EFER_0204), UniProt B7LW80, EC 2.3.1.129
  a (3R)-hydroxyacyl-[ACP] + UDP-N-acetyl-alpha-D-glucosamine = a UDP-3-O-[(3R)-3-hydroxyacyl]-N-acetyl-alpha-D-glucosamine + holo-[ACP] [RHEA:67812]
  Location: Cytoplasm
  Function: Involved in the biosynthesis of lipid A, a phosphorylated glycolipid that anchors the lipopolysaccharide to the outer membrane of the cell.
  Evidence for the pathway: by sequence model
Step 2 of 6: UDP-3-O-acyl-N-acetylglucosamine deacetylase, gene lpxC (EFER_0118), UniProt B7LWG2, EC 3.5.1.108
  a UDP-3-O-[(3R)-3-hydroxyacyl]-N-acetyl-alpha-D-glucosamine + H2O = a UDP-3-O-[(3R)-3-hydroxyacyl]-alpha-D-glucosamine + acetate [RHEA:67816]
  Cofactors: Zn(2+)
  Evidence for the pathway: by sequence model
Step 4 of 6: UDP-2,3-diacylglucosamine hydrolase, gene lpxH (EFER_0566), UniProt B7LJI2, EC 3.6.1.54
  UDP-2-N,3-O-bis[(3R)-3-hydroxytetradecanoyl]-alpha-D-glucosamine + H2O = 2-N,3-O-bis[(3R)-3-hydroxytetradecanoyl]-alpha-D-glucosaminyl 1-phosphate + UMP + 2 H(+) [RHEA:25213]
  Cofactors: Mn(2+)
  Location: Cell inner membrane; Peripheral membrane protein; Cytoplasmic side
  Function: Hydrolyzes the pyrophosphate bond of UDP-2,3-diacylglucosamine to yield 2,3-diacylglucosamine 1-phosphate (lipid X) and UMP by catalyzing the attack of water at the alpha-P atom. Involved in the biosynthesis of lipid A, a phosphorylated glycolipid that anchors the lipopolysaccharide to the outer membrane of the cell.
  Evidence for the pathway: by sequence model
Step 5 of 6: Lipid-A-disaccharide synthase, gene lpxB (EFER_0205), UniProt B7LW61, EC 2.4.1.182
  2-N,3-O-bis[(3R)-3-hydroxytetradecanoyl]-alpha-D-glucosaminyl 1-phosphate + UDP-2-N,3-O-bis[(3R)-3-hydroxytetradecanoyl]-alpha-D-glucosamine = lipid A disaccharide (E. coli) + UDP + H(+) [RHEA:22668]
  a lipid X + a UDP-2-N,3-O-bis[(3R)-3-hydroxyacyl]-alpha-D-glucosamine = a lipid A disaccharide + UDP + H(+) [RHEA:67828]
  Evidence for the pathway: by sequence model
Step 6 of 6: Tetraacyldisaccharide 4'-kinase, gene lpxK (EFER_1059), UniProt B7LN77, EC 2.7.1.130
  a lipid A disaccharide + ATP = a lipid IVA + ADP + H(+) [RHEA:67840]
  Function: Transfers the gamma-phosphate of ATP to the 4'-position of a tetraacyldisaccharide 1-phosphate intermediate (termed DS-1-P) to form tetraacyldisaccharide 1,4'-bis-phosphate (lipid IVA).
  Evidence for the pathway: by sequence model
